Receptor: GPR32
Organism: Homo sapiens
Protein name: Probable G protein-coupled receptor 32

Ligands in cell-cell communication lists:
- Lipoxin A4: listed by MEBOCOST, MetaLinksDB; metabolite receptor; metabolite activation